Insights Into the Involvement of Circular RNAs in Autoimmune Diseases
Insights Into the Involvement of Circular RNAs in Autoimmune Diseases. Xingyu Zhai, et al. Front Immunol. 2021;12:622316. PMC7947908, F4

The role of circRNAs in the pathophysiological process of SLE (a) In T cells of patients with SLE, hsa_circ_0012919 competitively binds to mir-125a-3P through ceRNA mechanism, regulates the expression of DNMT1/RANTES gene, reduces the level of CD70, and causes the pathophysiological process of acute and chronic inflammation, leading to the occurrence and development of SLE. CircIBTK competitively binds to mir-29b, reverses mir-29b induced DNA demethylation, activates the AKT signaling pathway, and promotes T cell apoptosis. CircRNA is degraded by RNase L, and PKR enhances phosphorylation when the organism is infected by an associated virus or stimulated by Poly (I:C), leading to the development of SLE. (b) In patients with SLE, the decrease in the number of T cells and B cells with excessive proliferation of antinuclear antibodies result in granulocyte cell membrane damage or degradation, swelling of the nucleus, the formation of lupus corpuscle, the induction of macrophages and neutrophils chemotaxis by LE corpuscle, combined with the formation of the antibody specificity immune complex, deposited on the skin, blood vessels, and joints. In the presence of the complement, lupus cells form, leading to inflammation and tissue necrosis, directly through autoantibodies and tissue cell antigen interaction, causing cell damage.

Candidate Homo sapiens genes, from OCR of the figure and alias matching: CD70, CR1, DNMT1, DERA
